Malonyl-CoA biosynthesis in Baumannia cicadellinicola subsp. Homalodisca coagulata

Class: Lipid metabolism

Sub-pathway: malonyl-CoA from acetyl-CoA
Step 1 of 1: Acetyl-coenzyme A carboxylase carboxyl transferase subunit alpha, gene accA (BCI_0539), UniProt Q1LSU5, EC 2.1.3.15
  N(6)-carboxybiotinyl-L-lysyl-[protein] + acetyl-CoA = N(6)-biotinyl-L-lysyl-[protein] + malonyl-CoA [RHEA:54728]
  Location: Cytoplasm
  Function: Component of the acetyl coenzyme A carboxylase (ACC) complex. First, biotin carboxylase catalyzes the carboxylation of biotin on its carrier protein (BCCP) and then the CO(2) group is transferred by the carboxyltransferase to acetyl-CoA to form malonyl-CoA.
  Evidence for the pathway: by sequence model
Step 1 of 1: Acetyl-coenzyme A carboxylase carboxyl transferase subunit beta, gene accD (BCI_0365), UniProt Q1LTA5, EC 2.1.3.15
  N(6)-carboxybiotinyl-L-lysyl-[protein] + acetyl-CoA = N(6)-biotinyl-L-lysyl-[protein] + malonyl-CoA [RHEA:54728]
  Cofactors: Zn(2+)
  Location: Cytoplasm
  Evidence for the pathway: by sequence model
